SynGO synapse annotation of Abhd6
Organism: Mus musculus
Type: Gene Ontology causal activity model
Rationale: ABHD6 localizes to postsynaptic spines of glutamatergic neurons in adult mouse prefrontal cortex (Figure 5G-H). Localization of ABHD6 is juxtaposed (not overlapping) with presynaptic CB1-receptors which bind 2-AG, the lipid metabolized by ABHD6. Supplementary Figure 9 shows ABHD6 is mainly expressed glutamatergic neurons and to a lesser extent GABAergic interneurons and some astrocytes. Postsynaptic membrane annotation: ABHD6 is an integral membrane protein (active site faces cytoplasm). 5/12/2017 Pim - Based on the known transmembrane topology of the protein, the "integral component of ... membrane" term was chosen.. Experimental description: Electron microscopy: C57BL/6 mice; adulte, cortical layers 4-5 (Fig 5) Cell type and synapse type immunostaining: C57BL/6 mouse cortical sections (sup. Fig 9)

Annotated activities:
1. activity of Abhd6 [PMID 20657592]
   occurs in: postsynaptic membrane (part of GABA-ergic synapse (part of neocortex)) [PMID 20657592]
2. activity of Abhd6 [PMID 20657592]
   occurs in: postsynaptic membrane (part of glutamatergic synapse (part of neocortex)) [PMID 20657592]

Gene products: Abhd6